Cations (cpd29190) in ModelSEED biochemistry

Formed in:
- H+ [inside] + Cations [outside] <=> H+ [outside] + Cations [inside] (rxn29255)
- Cations [outside] <=> Cations [inside] (rxn29669)